Phenylephrine
Biomphalaria glabrata, Comparative Toxicogenomics Database, MeSH D010656

Phenylephrine results in increased expression of mRNA:
- HSP70 (PMID 11682614)

Phenylephrine results in increased expression of protein:
- HSP70 (PMID 11682614)

Interactions in context:
- 1-(6-((3-methoxyestra-1,3,5(10)-trien-17-yl)amino)hexyl)-1H-pyrrole-2,5-dione inhibits the reaction [Phenylephrine results in increased expression of HSP70 mRNA] (PMID 11682614)
- 2-(4-morpholinyl)-8-phenyl-4H-1-benzopyran-4-one inhibits the reaction [Phenylephrine results in increased expression of HSP70 mRNA] (PMID 11682614)
- calphostin C inhibits the reaction [Phenylephrine results in increased expression of HSP70 mRNA] (PMID 11682614)
- Go 6976 inhibits the reaction [Phenylephrine results in increased expression of HSP70 mRNA] (PMID 11682614)
- Pertussis Toxin inhibits the reaction [Phenylephrine results in increased expression of HSP70 mRNA] (PMID 11682614)
